Text mining of the figure suggests these Homo sapiens genes: STAT3, JAK2, GPX4

Caption: A schematic showing hepcidin involvement in CAG injury. CAG can increase IL-6 expression and then activate hepcidin via the JAK2/STAT3 signaling pathway. On the one hand, high levels of hepcidin restrain FPN1, causing iron overload and ferroptosis in CAG gastric tissue, as indicated by a higher level of 4-HNE and a lower level of GPX4. On the other hand, hepcidin is expressed and released by parietal cells and flows into the duodenum. Subsequently, high levels of hepcidin inhibit FPN1 expression in the basal membrane of epithelial cells and DMT1 expression in the brush border membrane of the duodenum, resulting in iron uptake deficiency in the duodenum.
Paper: High Hepcidin Levels Promote Abnormal Iron Metabolism and Ferroptosis in Chronic Atrophic Gastritis. Yashuo Zhao, et al. Biomedicines. 2023 Sep;11(9):2338. PMC10525531, F7
Pathway figure: High Hepcidin Levels Promote Abnormal Iron Metabolism and Ferroptosis in Chronic Atrophic Gastritis
